Relations between molecules in a Homo sapiens pathway from PathBank.
Pathway Commons derived these pairs by rule from the database's reactions. Any PMIDs belong to those reactions, and may not test the pair.

AHCY catalyses a step that precedes the step catalysed by BHMT [PMID 2596825, 8798461, 9281325, 9586999, 12590576, 18457970 and 1 more]; CBS [PMID 681363, 1711890, 6456763, 7305945, 9586999, 10052942 and 4 more]; MTR [PMID 2407589, 2596825, 8968736, 8968737, 9013615, 9586999 and 3 more].
AMD1 catalyses a step that precedes the step catalysed by SRM [PMID 2069720, 2460457, 8343131, 10029540, 11583147].
BHMT catalyses a step that precedes the step catalysed by CBS, IL4I1, MTR; MARS1 [PMID 8798461, 11714285, 18457970]; MAT2A, MAT2B [PMID 8798461, 9175157, 9281325, 10514445, 10644686, 12163696 and 1 more].
CBS catalyses a step that precedes the step catalysed by BHMT; CTH [PMID 681363, 6456763, 10052942, 10212249, 11524006, 19261609 and 1 more].
Each of MAT2A, MAT2B catalyses a step that precedes the step catalysed by AMD1 [PMID 2460457, 9175157, 10029540, 10514445, 10644686, 11583147 and 1 more].
MTAP catalyses a step that precedes the step catalysed by IL4I1, MARS1, MAT2A, MAT2B.
MTFMT catalyses a step that precedes the step catalysed by SHMT1.
MTHFR catalyses a step that precedes the step catalysed by MTR [PMID 2383427, 2407589, 9013615, 11929966, 29891918].
MTR catalyses a step that precedes the step catalysed by IL4I1; MARS1 [PMID 2407589, 8968737, 9013615, 10978155, 11714285]; MAT2A, MAT2B [PMID 2407589, 8968736, 8968737, 9013615, 9175157, 10514445 and 3 more]; SHMT1 [PMID 2407589, 8505317, 8611185, 8968736, 9013615, 9038835].
SHMT1 catalyses a step that precedes the step catalysed by CBS [PMID 681363, 8505317, 19531479]; MAT2A, MAT2B; MTHFR [PMID 2383427, 7726158, 8505317, 9753690, 11929966, 29891918].
SRM catalyses a step that precedes the step catalysed by MTAP [PMID 2069720, 2543672, 2730590, 3091600, 6785752, 8343131 and 3 more].
acceptor is consumed under control of CHDH [PMID 23906661].
choline is consumed under control of CHDH [PMID 12951056, 14429690, 15321791, 23906661].
water is consumed under control of MAT2A, MAT2B.
S-adenosyl-L-methionine is consumed under control of AMD1 [PMID 2460457]; DNMT1 [PMID 1594447].
ATP is consumed under control of MARS1, MAT2A, MAT2B.
glycine is consumed under control of DNMT1.
Each of S-adenosylmethioninamine, putrescine is consumed under control of SRM.
Each of (6R)-5,10-methylenetetrahydrofolate(2-), NADH is consumed under control of MTHFR.
10-formyltetrahydrofolic acid is consumed under control of MTFMT.
5-methyltetrahydrofolic acid is consumed under control of MTR [PMID 8968736, 9013615].
L-homoserine is consumed under control of CBS.
L-methionine is consumed under control of IL4I1, MARS1, MAT2A, MAT2B, MSRB2, MSRB3.
S-adenosyl-L-homocysteine is consumed under control of AHCY [PMID 2596825, 12590576, 26974671].
L-serine is consumed under control of CBS; SHMT1 [PMID 8505317, 8611185, 9038835].
homocysteine is consumed under control of BHMT, CBS; MTR [PMID 20532609].
L-cystathionine is consumed under control of BHMT; CTH [PMID 10212249, 10727430, 15189131, 19261609].
5'-S-methyl-5'-thioadenosine is consumed under control of MTAP [PMID 2543672, 3091600, 6785752, 8687427, 16000004, 22464254].
glycine betaine is consumed under control of BHMT [PMID 8798461, 9281325, 18230605, 18457970, 23665415].
phosphate(3-) is consumed under control of MTAP.
5,6,7,8-tetrahydrofolic acid is consumed under control of SHMT1.
Each of acceptor, choline is used to produce electron donor, glycine betaine.
water is used to produce S-adenosyl-L-methionine, diphosphate(4-), phosphate(3-).
S-adenosyl-L-methionine is used to produce sarcosine [PMID 10843803, 11810299]; S-adenosylmethioninamine; S-adenosyl-L-homocysteine [PMID 1528988, 1594447, 1847521, 1965190, 2001229, 2403362 and 29 more].
ATP is used to produce S-adenosyl-L-methionine, adenosine 5'-monophosphate, diphosphate(4-), phosphate(3-).
glycine is used to produce S-adenosyl-L-homocysteine, sarcosine [PMID 10843803, 11810299].
Each of S-adenosylmethioninamine, putrescine is used to produce 5'-S-methyl-5'-thioadenosine, spermidine.
(6R)-5,10-methylenetetrahydrofolate(2-) is used to produce 5-methyltetrahydrofolic acid [PMID 1119805, 2383427]; NAD(+).
10-formyltetrahydrofolic acid is used to produce 5,6,7,8-tetrahydrofolic acid.
5-methyltetrahydrofolic acid is used to produce L-methionine [PMID 8968736, 9013615]; 5,6,7,8-tetrahydrofolic acid.
L-homoserine is used to produce L-cystathionine.
L-methionine is used to produce 4-methylthio-2-oxobutanoic acid, S-adenosyl-L-methionine, ammonia, diphosphate(4-), hydrogen peroxide, methionine S-oxide, phosphate(3-); adenosine 5'-monophosphate [PMID 911815, 1874447, 1998498, 2176490, 2785919, 3170595 and 23 more].
S-adenosyl-L-homocysteine is used to produce adenosine [PMID 2596825, 12590576]; homocysteine.
NADH is used to produce 5-methyltetrahydrofolic acid, NAD(+).
L-serine is used to produce water; (6R)-5,10-methylenetetrahydrofolate(2-), glycine [PMID 8505317, 8611185, 9038835]; L-cystathionine [PMID 681363, 9790750].
homocysteine is used to produce 5,6,7,8-tetrahydrofolic acid, L-cystathionine, L-methionine, N,N-dimethylglycine, water.
L-cystathionine is used to produce homocysteine; L-cysteine [PMID 10727430, 15189131]; 2-oxobutanoic acid [PMID 10212249, 19261609].
Each of 5'-S-methyl-5'-thioadenosine, phosphate(3-) is used to produce L-methionine, S-methyl-5-thio-alpha-D-ribose 1-phosphate.
glycine betaine is used to produce L-methionine, N,N-dimethylglycine [PMID 9281325].
5,6,7,8-tetrahydrofolic acid is used to produce (6R)-5,10-methylenetetrahydrofolate(2-), glycine.
AHCY controls production of adenosine [PMID 1711890, 2596825, 7305945, 9586999, 12590576, 18769049]; homocysteine [PMID 18487201].
AMD1 controls production of S-adenosylmethioninamine.
BHMT controls production of L-methionine, N,N-dimethylglycine [PMID 9281325]; homocysteine.
CBS controls production of water; L-cystathionine [PMID 10052942, 11524006].
CHDH controls production of electron donor, glycine betaine.
CTH controls production of L-cysteine [PMID 10727430, 15189131]; 2-oxobutanoic acid [PMID 6456763, 10212249, 11578145, 16037612, 16444005, 19261609].
DNMT1 controls production of sarcosine; S-adenosyl-L-homocysteine [PMID 1594447].
IL4I1 controls production of ammonia, hydrogen peroxide [PMID 17356132]; 4-methylthio-2-oxobutanoic acid.
MARS1 controls production of adenosine 5'-monophosphate, diphosphate(4-).
Each of MAT2A, MAT2B controls production of S-adenosyl-L-methionine, diphosphate(4-), phosphate(3-).
Each of MSRB2, MSRB3 controls production of methionine S-oxide.
MTAP controls production of L-methionine, S-methyl-5-thio-alpha-D-ribose 1-phosphate.
MTFMT controls production of 5,6,7,8-tetrahydrofolic acid.
MTHFR controls production of 5-methyltetrahydrofolic acid [PMID 7647779, 9719624]; NAD(+).
MTR controls production of L-methionine [PMID 8968736, 9013615]; 5,6,7,8-tetrahydrofolic acid.
SHMT1 controls production of glycine [PMID 627563, 8505317, 8611185, 9038835]; (6R)-5,10-methylenetetrahydrofolate(2-) [PMID 8505317, 8611185, 9038835].
SRM controls production of spermidine; 5'-S-methyl-5'-thioadenosine [PMID 2069720, 2730590, 8343131].
acceptor reacts with choline.
water reacts with ATP, L-methionine.
S-adenosyl-L-methionine reacts with glycine [PMID 10843803, 11810299].
ATP reacts with L-methionine.
S-adenosylmethioninamine reacts with putrescine.
(6R)-5,10-methylenetetrahydrofolate(2-) reacts with NADH.
5-methyltetrahydrofolic acid reacts with homocysteine.
L-homoserine reacts with L-serine.
L-serine reacts with 5,6,7,8-tetrahydrofolic acid, homocysteine.
homocysteine reacts with glycine betaine.
5'-S-methyl-5'-thioadenosine reacts with phosphate(3-).
Found in complexes with one another: MAT2A, MAT2B [PMID 14681455, 25075345].

Genes (19): AHCY, AMD1, BHMT, CBS, CHDH, CTH, DNMT1, IL4I1, MARS1, MAT2A, MAT2B, MSRB2, MSRB3, MTAP, MTFMT, MTHFR, MTR, SHMT1, SRM
Small molecules (37): (6R)-5,10-methylenetetrahydrofolate(2-); 10-formyltetrahydrofolic acid; 2-oxobutanoic acid; 4-methylthio-2-oxobutanoic acid; 5'-S-methyl-5'-thioadenosine; 5,6,7,8-tetrahydrofolic acid; 5-methyltetrahydrofolic acid; ATP; L-cystathionine; L-cysteine; L-homoserine; L-methionine; L-serine; N,N-dimethylglycine; NAD(+); NADH; S-adenosyl-L-homocysteine; S-adenosyl-L-methionine; S-adenosylmethioninamine; S-methyl-5-thio-alpha-D-ribose 1-phosphate; acceptor; adenosine; adenosine 5'-monophosphate; ammonia; choline; diphosphate(4-); electron donor; glycine; glycine betaine; homocysteine; hydrogen peroxide; methionine S-oxide; phosphate(3-); putrescine; sarcosine; spermidine; water

Pathway: Glycine N-Methyltransferase Deficiency